Curated chemical-gene interactions, Comparative Toxicogenomics Database
Organism: Mus musculus

Effects on cell and tissue processes:
- APP protein affects the reaction [[the compound results in increased glucose import] which results in increased import of Glucose], in Hippocampus (PMID 26976670)
- the compound results in increased glucose import, in Hippocampus (PMID 26976670)
- [the compound results in increased glucose import] which results in increased import of Glucose, in Hippocampus (PMID 26976670)
- iodopravadoline inhibits the reaction [[the compound results in increased glucose import] which results in increased import of Glucose], in Hippocampus (PMID 26976670)

Compound: DuP 697 (MeSH C064874)
